Organism: Mus musculus
Source: CORUM
Purification: coimmunoprecipitation
Reference: PMID 7609638

Subunits (1):
- Bcl2 (B cell leukemia/lymphoma 2): Apoptosis regulator Bcl-2

Complex: Bcl2 homodimer complex
Functions: regulation of programmed cell death
